Biosynthetic pathway and gene cluster of pyripyropene A
Novel pyripyropenes produced by gene cluster design and heterologous expression. Shunjin Jia, et al. Mycology. 2025 Sep 30;17(2). PMC13267016, F1

The biosynthetic pathway and gene cluster of pyripyropene A. (a) Proposed biosynthetic pathway of pyripyropene A and chemical derivatization of pyripyropene A to afidopyropen. (b) Biosynthetic gene cluster of pyripyropene A in Aspergillus fumigatus Af 293. CoA ligase, coenzyme A ligase; PKS, polyketide synthase; P450, cytochrome P450 monooxygenase; FMO, FAD-dependent monooxygenase; PT, prenyltransferase; ACT, acetyltransferase
